YOR302W (SGD:S000005828)
GO-CAM causal activity model. Organism: Saccharomyces cerevisiae S288C.

Annotated activities:
- YOR302W acts in regulation of translation [PMID 10608810]
- YOR302W has no recorded molecular function [GO_REF:0000015]
Other statements:
- YOR302W (located in cytosol) [PMID 10608810]